Pathway figure: AMP-activated protein kinase (AMPK) beyond metabolism
Paper: AMP-activated protein kinase (AMPK) beyond metabolism. Toran Sanli, et al. Cancer Biol Ther. 2014 Feb 1;15(2):156-169. PMC3928130, F5
Possible Homo sapiens genes, matched automatically to the figure's text: PPP1R13B, PPP1R1C, ACACB, CAMKK2, PPP1R16B, PPP1R14C, PPP1R14B, PPP1R2, PPP1R15A, PRKAG2, PAK2, PRKAG3, PPP1R3A, PPP1R14A, PPP1R3D, CACNA1E, PPP1R12C, PPP1R14D, PRKAG1, PPP1R1A, ACACA, PPP1R16A, PPP1R3F, PPP1R3C, PPP1R8, PPP1R7, PRKAB2, PRKAB1, GPR162, PPP1R12B, PPP1R9A, STK11, PRKAA2, PPP1R9B, PPP1R15B, PPP1R12A, PPP1R11, PPP1R1B, PPP1R10, PRKAA1, PPP1R3B

Caption: Figure 5. Involvement of AMPK in mitotic progression. The activity of AMPK progressively increases as cells move from G1-phase toward the G2/M stage of cell cycle. During M-phase AMPK is described to phosphorylate key substrates that regulate mitotic progression, including PAK2, PPP1R12C, and ACC. The AMPK α2β2γ2 enzymatic complex is believed to be responsive for this action. Phosphorylation of MLRC leads to regulation of the mechanical cytoskeletal events participating in mitosis. Abbreviations: PAK2, p21-activated protein kinase; PPP1R12C, protein phosphatase 1 regulatory subunit 12C; MRLC, myosin regulatory light chain; ACC, acetyl-CoA-carboxylase.
